Organism: Homo sapiens

Regulation collected from pathway and interaction resources:
[this gene product] ([this gene product]) acts on [this gene product] [CellChatDB; PMID 32694982, 35253643]
Binding partners, no direction known: CRK [DOMINO, SPIKE; PMID 17474147]

Intercellular roles and location: adhesion, cell adhesion, cell surface, cell surface ligand, plasma membrane, plasma membrane transmembrane, receptor, transmembrane

Target: PCDHA5
Identifier: Q9Y5H7
Protein name: Protocadherin alpha-5